A biosynthetic gene cluster
Organism: Actinomadura atramentaria DSM 43919 (NCBI taxon 1120936)
Biosynthetic class: NRPS, Type I; PKS
Locus: NZ_KB907224.1, positions 32199-56356. Evidence linking the locus to the compound: Knock-out studies; Heterologous expression
Annotation: completeness complete, quality questionable.

Genes, in cluster order
- meaB (G339_RS40700, WP_019634547.1; 403 aa, - strand): methylmalonyl Co-A mutase-associated GTPase MeaB
- G339_RS0128875 (WP_019634548.1; 135 aa, - strand): cobalamin B12-binding domain-containing protein
- G339_RS0128880 (WP_019634549.1; 311 aa, - strand): alpha/beta fold hydrolase. predicted role: biosynthetic, additional; domain order Thioesterase
- G339_RS37205 (WP_019634550.1; 1548 aa, - strand): type I polyketide synthase. predicted role: biosynthetic; domain order AMP-binding - PCP - PKS_KS(Hybrid-KS) - PKS_AT - PCP
- G339_RS35690 (WP_157408076.1; 536 aa, - strand): MFS transporter. predicted role: transport
- G339_RS0128895 (WP_019634552.1; 199 aa, - strand): helix-turn-helix domain-containing protein
- ccrA (G339_RS0128900, WP_019634553.1; 447 aa, - strand): crotonyl-CoA carboxylase/reductase. predicted role: biosynthetic, additional; domain order PKS_ER; EC 1.3.1.85
- G339_RS0128905 (WP_026341873.1; 604 aa, - strand): condensation domain-containing protein. predicted role: biosynthetic, additional; domain order Condensation_LCL
- G339_RS0128910 (WP_019634554.1; 521 aa, - strand): AMP-binding protein. predicted role: biosynthetic, additional; domain order AMP-binding
- G339_RS0128915 (WP_019634555.1; 83 aa, - strand): phosphopantetheine-binding protein. predicted role: biosynthetic, additional; domain order PCP
- G339_RS0128920 (WP_019634556.1; 420 aa, - strand): condensation domain-containing protein. predicted role: biosynthetic, additional; domain order Condensation_LCL
- G339_RS35695 (WP_019634557.1; 546 aa, - strand): acyl-CoA dehydrogenase family protein. predicted role: biosynthetic, additional; domains Acyl-CoA_dh_M, Acyl-CoA_dh_1; EC 1.-.-.-
- G339_RS35700 (WP_019634558.1; 232 aa, - strand): FMN-binding negative transcriptional regulator. predicted role: biosynthetic, additional; domains KtzT
- mce (G339_RS0128935; 138 aa, - strand): methylmalonyl-CoA epimerase
- G339_RS0128940 (WP_019634560.1; 432 aa, - strand): SidA/IucD/PvdA family monooxygenase. predicted role: biosynthetic, additional; domains Orn_monoox, Pyr_redox_2
- asnB (G339_RS0128945, WP_019634561.1; 618 aa, - strand): asparagine synthase (glutamine-hydrolyzing). predicted role: biosynthetic, additional; domains GATase_7, Asn_synthase; EC 6.3.5.4
- G339_RS35705 (WP_019634562.1; 481 aa, - strand): methylmalonyl-CoA mutase family protein
- G339_RS0128955 (WP_276203781.1; 280 aa, - strand): diiron oxygenase. predicted role: biosynthetic, additional; domains AurF

Assembly line
Module 2 on G339_RS37205 (NRPS type1): adenylation selecting isoleucine [Sequence-based prediction]
Module 3 on G339_RS37205 (PKS modular): ketosynthase - acyltransferase - ACP

References: PMID 7844042, PMID 7844043

This cluster makes matlystatin A (MIBiG BGC0001443).

Compounds
- matlystatin A: C22H40N4O5, 440.2999 Da; SMILES [H][C@](C)(CC)[C@]([H])(NC(=O)[C@@H]1CCCNN1C(=O)[C@H](CCCCC)CC(=O)NO)C(=O)CC; bioactivity: inhibitor; structure evidence: NMR; Mass spectrometry; database ids npatlas:NPA012386, pubchem:10054339